MNXR149860: glycerol-1-phosphate phosphohydrolase

Reaction: glycerol 1-phosphate (MNXM727061) + H2O (WATER) = glycerol (MNXM89612) + phosphate (MNXM9)
Mass and charge balanced.
Compounds:
- glycerol 1-phosphate (MNXM727061; chebi:231935), C3H7O6P, charge -2, SMILES O=P([O-])([O-])OCC(O)CO
- H2O (WATER; mnx:WATER), H2O, charge 0, SMILES [H]O[H]
- glycerol (MNXM89612; chebi:17754), C3H8O3, charge 0, SMILES OCC(O)CO
- phosphate (MNXM9; chebi:43474), HO4P, charge -2, SMILES [H]OP(=O)([O-])[O-]
EC numbers: 3.1.3.21 (glycerol-1-phosphatase); 3.1.3.25 (inositol-phosphate phosphatase); 3.1.3.29 (N-acylneuraminate-9-phosphatase)

The same reaction in each source database:
- KEGG R08658 (glycerol-1-phosphate phosphohydrolase): DL-Glycerol 1-phosphate + H2O <=> Glycerol + Orthophosphate
- MetaCyc GLYCEROL-1-PHOSPHATASE-RXN: glycerol 1-phosphate + H2O => glycerol + phosphate
- Rhea 11476: glycerol 1-phosphate + H2O = glycerol + phosphate
- SABIO-RK 12405: H2O + Glycerol 3-phosphate = Phosphate + Glycerol
- ModelSEED rxn19850 (alpha-glycerophosphatase; GLYCEROL-1-PHOSPHATASE-RXN.c; alpha-glycerol phosphatase; glycerol 3-phosphatase; glycerol 3-phosphate phosphohydrolase; glycerol-1-phosphatase; glycerol-1-phosphate phosphohydrolase; glycerol-3-phosphate phosphatase): H2O + Glycerol-1-phosphate = Phosphate + Glycerol
